# CK1-G
Organism: Homo sapiens
Source: kinase.com, subfamily

Members (3):
CSNK1G1, CSNK1G2, CSNK1G3